Category: Enoyl-CoA hydratase/isomerase
Organism: Homo sapiens
Source: UniProt family, family

Members (9):
AUH, ECH1, ECHDC1, ECHDC2, ECHDC3, ECHS1, ECI1, ECI2, HIBCH